N,N-diisopropyltryptamine
Homo sapiens, Comparative Toxicogenomics Database, MeSH C033695

N,N-diisopropyltryptamine analog results in decreased activity of protein:
- CYP1A2, CYP2A6, CYP2B6, CYP2C19, CYP2D6, CYP2E1 (PMID 26599973)

Interactions in context:
- [N,N-diisopropyltryptamine analog results in decreased activity of CYP1A2 protein] which results in decreased metabolism of Phenacetin (PMID 26599973)
- [N,N-diisopropyltryptamine analog results in decreased activity of CYP2A6 protein] which results in decreased metabolism of coumarin (PMID 26599973)
- [N,N-diisopropyltryptamine analog results in decreased activity of CYP2B6 protein] which results in decreased metabolism of Bupropion (PMID 26599973)
- [N,N-diisopropyltryptamine analog results in decreased activity of CYP2C19 protein] which results in decreased metabolism of Omeprazole (PMID 26599973)
- [N,N-diisopropyltryptamine analog results in decreased activity of CYP2D6 protein] which results in decreased metabolism of Dextromethorphan (PMID 26599973)
- [N,N-diisopropyltryptamine analog results in decreased activity of CYP2E1 protein] which results in decreased metabolism of Chlorzoxazone (PMID 26599973)

Effects on cell and tissue processes:
- N,N-diisopropyltryptamine analog results in decreased androgen metabolic process, in Microsomes, Liver (PMID 26599973)
- [N,N-diisopropyltryptamine analog results in decreased androgen metabolic process] which results in decreased metabolism of Testosterone, in Microsomes, Liver (PMID 26599973)
